SynGO synapse annotation of Kif5c
GO-CAM causal activity model. Organism: Mus musculus.
Rationale: Fig. 1: KIF5C shRNA reduced spine density and spontaneous (mini) frequency and amplitude in mouse primary neuronal culture Fig. 2: over expression of full length WT KIF5C increases mini amplitude (not frequency), and dendrite arborisation and spine density Fig 4: WT KIF5C over expression increases translation in synaptosomes (puromycin labeling). Experimental description: "For the primary cell culture preparation, pregnant CD1 mice (Charles River Laboratories) were used"

Annotated activities:
1. activity of Kif5c [PMID 34260917]
   part of: anterograde dendritic transport of messenger ribonucleoprotein complex [PMID 34260917]

Gene products: Kif5c